Automatic matches of the figure's words to Homo sapiens gene names (unchecked): PTEN, IGF1, PDCD4, CCND1

Caption: Regulation of PTEN/PI3K/AKT pathway by microRNAs. Arrows represent positive (green) or negative (red) regulation of the genes.
Paper: MicroRNAs in Thyroid Cancer. Albert de la Chapelle, et al. J Clin Endocrinol Metab. 2011 Nov;96(11):3326-3336. PMC3410255, Fig. 1
Pathway figure: Regulation of PTEN/PI3K/AKT pathway by microRNAs
